SNURF (SNRPN upstream reading frame)
Signalling relations curated in SPIKE. Organism: Homo sapiens.

Interacts with: LSM4 (IP) [PMID 17353931]; LRIF1 (Y2H) [PMID 16169070]; GEMIN4 (IP) [PMID 17353931]; STK16 (IP) [PMID 17353931]; PRPF8 (IP) [PMID 17353931]; SH3GL3 (Y2H) [PMID 16169070]; SF3B1 (IP) [PMID 17353931]; SNCG (IP) [PMID 17353931]; TP53 (Y2H) [PMID 16169070]; PRPF3 (IP) [PMID 17353931]; ELOC (IP) [PMID 17353931]; ARL4D (Y2H) [PMID 16169070]; IBTK (IP) [PMID 17353931]; SNRPB2 (IP) [PMID 17353931]; SF3B3 (IP) [PMID 17353931]